Caption: Plausible Biosynthetic Pathway toward ω-Fluorinated Fatty Acids (ACP = Acyl Carrier Protein)
Paper: Chemical Aspects of Human and Environmental Overload with Fluorine. Jianlin Han, et al. Chem Rev. 2021 Apr 28;121(8):4678-4742. PMC8945431, S5
Pathway figure: Plausible Biosynthetic Pathway toward omega-Fluorinated Fatty Acids (ACP = Acyl Carrier Protein)
